ModelSEED biochemistry: EC 1.3.1 (part 2 of 5)

577 reactions.

rxn00284 | succinate:NAD+ oxidoreductase | NADH + H+ + Fumarate => NAD + Succinate | EC 1.3.1.6; dG'0 -16.6 +/- 0.5 kcal/mol (eQuilibrator); KEGG R00402; MetaCyc FUMARATE-REDUCTASE-NADH-RXN; Rhea 18281, 18282, 18283, 18284; also called Fumarate reductase (NADH); NADH-dependent fumarate reductase; NADH-fumarate reductase; fumarate reductase (NADH)
rxn27866 | NADH-dependent fumarate reductase | NADH + H+ + Fumarate => NAD + Succinate | EC 1.3.1.6; dG'0 -16.6 +/- 0.5 kcal/mol (eQuilibrator); KEGG R00402; MetaCyc FUMARATE-REDUCTASE-NADH-RXN; Rhea 18281, 18282, 18283, 18284; also called Fumarate reductase (NADH); NADH-fumarate reductase; fumarate reductase (NADH); fumarate reductase (NADH2); obsolete duplicate of rxn00284
rxn01846 | meso-tartrate:NAD+ oxidoreductase | NAD + meso-Tartrate <=> NADH + H+ + Dihydroxyfumarate | EC 1.3.1.7; dG'0 5.3 +/- 0.8 kcal/mol (openTECR); KEGG R02544; MetaCyc MESO-TARTRATE-DEHYDROGENASE-RXN; Rhea 16457, 16458, 16459, 16460, 18553, 18554; also called meso-tartrate dehydrogenase
rxn05826 | acyl-CoA:NADP+ 2-oxidoreductase | NADP + Acyl-CoA <=> NADPH + H+ + Dehydroacyl-CoA | EC 1.3.1.8; KEGG R00385; not balanced as written (MI:C:2/H:4)
rxn19043 | crotonyl-CoA reductase | NADP + ACYL-COA <=> NADPH + H+ + D2-ENOYL-COA | EC 1.3.1.8; MetaCyc ACYL-COA-DEHYDROGENASE-NADP+-RXN; also called 2-enoyl-CoA reductase; acyl-CoA dehydrogenase (NADP+); acyl-CoA:NADP+ 2-oxidoreductase; crotonyl coenzyme A reductase; not balanced as written (MI:C:3/H:6)
rxn05322 | Butyryl-[acyl-carrier protein]:malonyl-CoA C-acyltransferase(decarboxylating, oxoacyl- and enoyl-reducing) | NAD + Butyryl-ACP <=> NADH + 2 H+ + But-2-enoyl-[acyl-carrier protein] | EC 1.3.1.9, 2.3.1.86; KEGG R04429; BiGG BTMAT1, EAR40x; also called 2enoyl-acp reductase (c4:0); Butyryl-[acyl-carrier protein]:malonyl-CoA; C-acyltransferase(decarboxylating, oxoacyl- and enoyl-reducing); butyryl-[acp]:NAD+ trans-2-oxidoreductase; not balanced as written (CI:2)
rxn05323 | Tetradecanoyl-[acyl-carrier protein]:malonyl-CoA C-acyltransferase(decarboxylating, oxoacyl- and enoyl-reducing) | NAD + Myristoyl-ACP <=> NADH + 2 H+ + (2E)-Tetradecenoyl-[acp] | EC 1.3.1.9, 2.3.1.86; KEGG R04966; also called C-acyltransferase(decarboxylating, oxoacyl- and enoyl-reducing); Tetradecanoyl-[acyl-carrier protein]:malonyl-CoA; enoyl-[acyl-carrier protein] reductase [NADH], putative / NADH-dependent enoyl-ACP reductase, putative; tetradecanoyl-[acp]:NAD+ trans-2-oxidoreductase; not balanced as written (CI:1)
rxn05324 | Dodecanoyl-[acyl-carrier protein]:malonyl-CoA C-acyltransferase(decarboxylating, oxoacyl- and enoyl-reducing) | NAD + Dodecanoyl-ACP <=> NADH + 2 H+ + (2E)-Dodecenoyl-[acp] | EC 1.3.1.9, 2.3.1.86; KEGG R04724; MetaCyc RXN-9661; BiGG DDMAT5, EAR120x; also called 2enoyl-acp reductase (c12:0); C-acyltransferase(decarboxylating, oxoacyl- and enoyl-reducing); Dodecanoyl-[acyl-carrier protein]:malonyl-CoA; dodecanoyl-[acp]:NAD+ trans-2-oxidoreductase; not balanced as written (CK|CI:1)
rxn05325 | Octanoyl-[acyl-carrier protein]:malonyl-CoA C-acyltransferase(decarboxylating, oxoacyl- and enoyl-reducing) | NAD + Octanoyl-ACP <=> NADH + H+ + (2E)-Octenoyl-[acp] | EC 1.3.1.9, 2.3.1.86; KEGG R04958; MetaCyc RXN-9659; BiGG EAR80x, OCMAT3; Rhea 41528, 41529, 41530, 41531; also called 2enoyl-acp reductase (c8:0); C-acyltransferase(decarboxylating, oxoacyl- and enoyl-reducing); Octanoyl-[acyl-carrier protein]:malonyl-CoA; enoyl-[acyl-carrier-protein] reductase (NADH) (n-C8:0)
rxn05326 | Hexanoyl-[acyl-carrier protein]:malonyl-CoA C-acyltransferase(decarboxylating, oxoacyl- and enoyl-reducing) | NAD + Hexanoyl-ACP <=> NADH + H+ + (2E)-Hexenoyl-[acp] | EC 1.3.1.9, 2.3.1.86; KEGG R04955; MetaCyc RXN-9658; BiGG EAR60x, HEMAT2; also called 2enoyl-acp reductase (c6:0); C-acyltransferase(decarboxylating, oxoacyl- and enoyl-reducing); Hexanoyl-[acyl-carrier protein]:malonyl-CoA; enoyl-[acyl-carrier-protein] reductase (NADH) (n-C6:0); not balanced as written (CK|CI:1)
rxn05327 | Decanoyl-[acyl-carrier protein]:malonyl-CoA C-acyltransferase(decarboxylating, oxoacyl- and enoyl-reducing) | NAD + Decanoyl-ACP <=> NADH + 2 H+ + (2E)-Decenoyl-[acp] | EC 1.3.1.9, 2.3.1.86; KEGG R04961; BiGG DEMAT4, EAR100x; Rhea 54936, 54937, 54938, 54939; also called 2enoyl-acp reductase (c10:0); C-acyltransferase(decarboxylating, oxoacyl- and enoyl-reducing); Decanoyl-[acyl-carrier protein]:malonyl-CoA; decanoyl-[acp]:NAD+ trans-2-oxidoreductase; not balanced as written (CI:1)
rxn05328 | Hexadecanoyl-[acyl-carrier protein]:malonyl-CoA C-acyltransferase(decarboxylating, oxoacyl- and enoyl-reducing) | NAD + hexadecanoyl-acp <=> NADH + H+ + (2E)-Hexadecenoyl-[acp] | EC 1.3.1.9, 2.3.1.86; KEGG R04969; Rhea 54900, 54901, 54902, 54903; also called 2enoyl-acp reductase (c16:0); C-acyltransferase(decarboxylating, oxoacyl- and enoyl-reducing); Hexadecanoyl-[acyl-carrier protein]:malonyl-CoA; enoyl-[acyl-carrier protein] reductase [NADH], putative / NADH-dependent enoyl-ACP reductase, putative
rxn05994 | acyl-[acyl-carrier-protein]:NAD+ oxidoreductase | NAD + Acyl-[acyl-carrier protein] <=> NADH + H+ + trans-2,3-Dehydroacyl-[acyl-carrier protein] | EC 1.3.1.9; KEGG R01403; MetaCyc 1.3.1.9-RXN; also called NADH-enoyl acyl carrier protein reductase; NADH-specific enoyl-ACP reductase; acyl-[acyl-carrier protein]:NAD+ oxidoreductase; enoyl-ACP reductase
rxn08386 | enoyl-[acyl-carrier-protein] reductase (NADH) (n-C12:1) | NADH + H+ + trans-3-cis-5-dodecenoyl-[acyl-carrier protein] <=> NAD + cis-dodec-5-enoyl-[acyl-carrier protein] | EC 1.3.1.9; BiGG EAR121x
rxn08390 | enoyl-[acyl-carrier-protein] reductase (NADH) (n-C14:1) | NADH + H+ + trans-3-cis-7-myristoleoyl-[acyl-carrier protein] <=> NAD + Tetradecenoyl-ACP | EC 1.3.1.9; BiGG EAR141x
rxn08392 | trans hexadecenoyl-[acp] reductase | NADH + H+ + (2E)-Hexadecenoyl-[acp] <=> NAD + Palmitoyl-ACP | EC 1.3.1.9; MetaCyc RXN-9663; BiGG EAR160x; also called enoyl-[acyl-carrier-protein] reductase (NADH) (n-C16:0)
rxn08394 | enoyl-[acyl-carrier-protein] reductase (NADH) (n-C16:1) | NADH + H+ + trans-3-cis-9-palmitoleoyl-[acyl-carrier protein] <=> NAD + Hexadecenoyl-ACP | EC 1.3.1.9; BiGG EAR161x
rxn08396 | enoyl-[acyl-carrier-protein] reductase (NADH) (n-C18:0) | NADH + H+ + trans-octadec-2-enoyl-[acyl-carrier protein] <=> NAD + Octadecanoyl-ACP | EC 1.3.1.9; BiGG EAR180x, OCDMAT8; not balanced as written (CI:-1)
rxn08398 | enoyl-[acyl-carrier-protein] reductase (NADH) (n-C18:1) | NADH + H+ + trans-3-cis-11-vacceoyl-[acyl-carrier protein] <=> NAD + Octadecenoyl-ACP | EC 1.3.1.9; BiGG EAR181x
rxn19651 | 2,3,4-saturated-fatty-acid-[acp] reductase | NAD + Saturated-Fatty-Acyl-ACPs <=> NADH + H+ + trans-2,3-Dehydroacyl-[acyl-carrier protein] | EC 1.3.1.9, 1.3.1.M3; MetaCyc ENOYL-ACP-REDUCT-NADH-RXN, RXN-17126; not balanced as written (MI:C:-15/H:-27/N:-3/O:-8/P:-1/R:-1)
rxn19652 | 2,3,4-saturated-fatty-acid-[acp] reductase | NAD + Saturated-Fatty-Acyl-ACPs <=> NADH + H+ + trans-2,3-Dehydroacyl-[acyl-carrier protein] | EC 1.3.1.9, 1.3.1.M3; MetaCyc ENOYL-ACP-REDUCT-NADH-RXN, RXN-17126; not balanced as written (MI:C:-15/H:-27/N:-3/O:-8/P:-1/R:-1); obsolete duplicate of rxn19651
rxn25743 | crotonyl-[acp] reductase | NADH + H+ + Crotonyl-ACPs <=> NAD + Butyryl-ACP | EC 1.3.1.9; MetaCyc RXN-9657
rxn25744 | crotonyl-[acp] reductase | NADH + H+ + Crotonyl-ACPs <=> NAD + Butyryl-ACP | EC 1.3.1.9; MetaCyc RXN-9657; obsolete duplicate of rxn25743
rxn25745 | trans hex-2-enoyl-[acp]-reductase | NAD + Hexanoyl-ACP <=> NADH + H+ + (2E)-Hexenoyl-[acp] | EC 1.3.1.9, 2.3.1.86; KEGG R04955; MetaCyc RXN-9658; BiGG EAR60x, HEMAT2; also called 2enoyl-acp reductase (c6:0); C-acyltransferase(decarboxylating, oxoacyl- and enoyl-reducing); Hexanoyl-[acyl-carrier protein]:malonyl-CoA; Hexanoyl-[acyl-carrier protein]:malonyl-CoA C-acyltransferase(decarboxylating, oxoacyl- and enoyl-reducing); not balanced as written (CI:1); obsolete duplicate of rxn05326
rxn25746 | trans oct-2-enoyl-[acp] reductase | NAD + Octanoyl-ACP <=> NADH + H+ + (2E)-Octenoyl-[acp] | EC 1.3.1.9, 2.3.1.86; KEGG R04958; MetaCyc RXN-9659; BiGG EAR80x, OCMAT3; Rhea 41528, 41529, 41530, 41531; also called 2enoyl-acp reductase (c8:0); C-acyltransferase(decarboxylating, oxoacyl- and enoyl-reducing); Octanoyl-[acyl-carrier protein]:malonyl-CoA; Octanoyl-[acyl-carrier protein]:malonyl-CoA C-acyltransferase(decarboxylating, oxoacyl- and enoyl-reducing); obsolete duplicate of rxn05325
rxn25747 | trans-delta2-decenoyl-[acp]-reductase | NAD + Decanoyl-ACP <=> NADH + H+ + Trans-D2-decenoyl-ACPs | EC 1.3.1.9; MetaCyc RXN-9660
rxn25748 | trans-delta2-decenoyl-[acp]-reductase | NAD + Decanoyl-ACP <=> NADH + H+ + Trans-D2-decenoyl-ACPs | EC 1.3.1.9; MetaCyc RXN-9660; obsolete duplicate of rxn25747
rxn25749 | trans dodec-2-enoyl-[acp] reductase | NAD + Dodecanoyl-ACP <=> NADH + 2 H+ + (2E)-Dodecenoyl-[acp] | EC 1.3.1.9, 2.3.1.86; KEGG R04724; MetaCyc RXN-9661; BiGG DDMAT5, EAR120x; also called 2enoyl-acp reductase (c12:0); C-acyltransferase(decarboxylating, oxoacyl- and enoyl-reducing); Dodecanoyl-[acyl-carrier protein]:malonyl-CoA; Dodecanoyl-[acyl-carrier protein]:malonyl-CoA C-acyltransferase(decarboxylating, oxoacyl- and enoyl-reducing); not balanced as written (CI:1); obsolete duplicate of rxn05324
rxn25750 | trans tetradec-2-enoyl-[acp] reductase | NAD + Myristoyl-ACPs <=> NADH + 2 H+ + (2E)-Tetradecenoyl-[acp] | EC 1.3.1.9; MetaCyc RXN-9662; BiGG EAR140x; also called enoyl-[acyl-carrier-protein] reductase (NADH) (n-C14:0); not balanced as written (CK|CI:1)
rxn25751 | trans tetradec-2-enoyl-[acp] reductase | NAD + Myristoyl-ACPs <=> NADH + 2 H+ + (2E)-Tetradecenoyl-[acp] | EC 1.3.1.9; MetaCyc RXN-9662; BiGG EAR140x; also called enoyl-[acyl-carrier-protein] reductase (NADH) (n-C14:0); not balanced as written (CI:1); obsolete duplicate of rxn25750
rxn25752 | trans hexadecenoyl-[acp] reductase | NAD + Palmitoyl-ACP <=> NADH + H+ + (2E)-Hexadecenoyl-[acp] | EC 1.3.1.9; MetaCyc RXN-9663; BiGG EAR160x; also called enoyl-[acyl-carrier-protein] reductase (NADH) (n-C16:0); obsolete duplicate of rxn08392
rxn31253 | enoyl-[acyl-carrier protein] reductase [NADH], chloroplast, putative / NADH-dependent enoyl-ACP reductase, putative | NAD + Butyryl-ACP <=> NADH + 2 H+ + But-2-enoyl-[acyl-carrier protein] | EC 1.3.1.9, 2.3.1.86; KEGG R04429; BiGG BTMAT1, EAR40x; also called 2enoyl-acp reductase (c4:0); Butyryl-[acyl-carrier protein]:malonyl-CoA; Butyryl-[acyl-carrier protein]:malonyl-CoA C-acyltransferase(decarboxylating, oxoacyl- and enoyl-reducing); C-acyltransferase(decarboxylating, oxoacyl- and enoyl-reducing); not balanced as written (CI:2); obsolete duplicate of rxn05322
rxn31272 | enoyl-[acyl-carrier protein] reductase [NADH], chloroplast, putative / NADH-dependent enoyl-ACP reductase, putative | NAD + Decanoyl-ACP <=> NADH + 2 H+ + (2E)-Decenoyl-[acp] | EC 1.3.1.9, 2.3.1.86; KEGG R04961; BiGG DEMAT4, EAR100x; Rhea 54936, 54937, 54938, 54939; also called 2enoyl-acp reductase (c10:0); C-acyltransferase(decarboxylating, oxoacyl- and enoyl-reducing); Decanoyl-[acyl-carrier protein]:malonyl-CoA; Decanoyl-[acyl-carrier protein]:malonyl-CoA C-acyltransferase(decarboxylating, oxoacyl- and enoyl-reducing); not balanced as written (CI:1); obsolete duplicate of rxn05327
rxn31275 | enoyl-[acyl-carrier protein] reductase [NADH], chloroplast, putative / NADH-dependent enoyl-ACP reductase, putative | NAD + Myristoyl-ACP <=> NADH + 2 H+ + (2E)-Tetradecenoyl-[acp] | EC 1.3.1.9, 2.3.1.86; KEGG R04966; also called C-acyltransferase(decarboxylating, oxoacyl- and enoyl-reducing); Tetradecanoyl-[acyl-carrier protein]:malonyl-CoA; Tetradecanoyl-[acyl-carrier protein]:malonyl-CoA C-acyltransferase(decarboxylating, oxoacyl- and enoyl-reducing); enoyl-[acyl-carrier protein] reductase [NADH], putative / NADH-dependent enoyl-ACP reductase, putative; not balanced as written (CI:1); obsolete duplicate of rxn05323
rxn31277 | enoyl-[acyl-carrier protein] reductase [NADH], chloroplast, putative / NADH-dependent enoyl-ACP reductase, putative | NAD + hexadecanoyl-acp <=> NADH + H+ + (2E)-Hexadecenoyl-[acp] | EC 1.3.1.9, 2.3.1.86; KEGG R04969; Rhea 54900, 54901, 54902, 54903; also called 2enoyl-acp reductase (c16:0); C-acyltransferase(decarboxylating, oxoacyl- and enoyl-reducing); Hexadecanoyl-[acyl-carrier protein]:malonyl-CoA; Hexadecanoyl-[acyl-carrier protein]:malonyl-CoA C-acyltransferase(decarboxylating, oxoacyl- and enoyl-reducing); obsolete duplicate of rxn05328
rxn37651 | 1.3.1.9-RXN.c.araexp.Cis-vaccenoyl-ACPs_cis-vaccen-2-enoyl-ACPs | NAD + Cis-vaccenoyl-ACPs <=> NADH + H+ + a cis-vaccen-2-enoyl-[acp] | EC 1.3.1.9; MetaCyc RXN-9558
rxn37891 | 1.3.1.9-RXN.d | NAD + Acyl-[acyl-carrier protein] <=> NADH + H+ + trans-2,3-Dehydroacyl-[acyl-carrier protein] | EC 1.3.1.9; KEGG R01403; MetaCyc 1.3.1.9-RXN; also called NADH-enoyl acyl carrier protein reductase; NADH-specific enoyl-ACP reductase; acyl-[acyl-carrier protein]:NAD+ oxidoreductase; acyl-[acyl-carrier-protein]:NAD+ oxidoreductase; obsolete duplicate of rxn05994
rxn40498 | unnamed reaction | NAD + Oleoyl-ACPs <=> NADH + 3 H+ + 2E-9Z-octadeca-2-9-dienoyl-ACPs | EC 1.3.1.9; MetaCyc RXN-16628; not balanced as written (CI:2)
rxn05351 | Tetradecanoyl-[acyl-carrier protein]:malonyl-CoA C-acyltransferase(decarboxylating, oxoacyl- and enoyl-reducing and thioester-hydrolysing) | NADP + Myristoyl-ACP <=> NADPH + 2 H+ + (2E)-Tetradecenoyl-[acp] | EC 1.3.1.10, 2.3.1.85; KEGG R04967; BiGG ETR1_6, FAS1_6_2; Rhea 41896, 41897, 41898, 41899; also called C-acyltransferase(decarboxylating, oxoacyl- and enoyl-reducing and; Enoyl-[acyl-carrier protein] reductase [NADPH, B-specific]; Enoyl-[acyl-carrier-protein] reductase [NADH]; Tetradecanoyl-[acyl-carrier protein]:malonyl-CoA; not balanced as written (CI:1)
rxn05352 | Octanoyl-[acyl-carrier protein]:malonyl-CoA C-acyltransferase(decarboxylating, oxoacyl- and enoyl-reducing and thioester-hydrolysing) | NADP + Octanoyl-ACP <=> NADPH + H+ + (2E)-Octenoyl-[acp] | EC 1.3.1.10, 1.3.1.39, 2.3.1.85; KEGG R04959; MetaCyc RXN-9526; BiGG EAR80y, ETR1_3, FAS1_3_2; Rhea 41848, 41849, 41850, 41851; also called C-acyltransferase(decarboxylating, oxoacyl- and enoyl-reducing and; Enoyl-[acyl-carrier protein] reductase [NADPH, B-specific]; Enoyl-[acyl-carrier-protein] reductase [NADH]; Octanoyl-[acyl-carrier protein]:malonyl-CoA
rxn05353 | Butyryl-[acyl-carrier protein]:malonyl-CoA C-acyltransferase(decarboxylating, oxoacyl- and enoyl-reducing and thioester-hydrolysing) | NADP + Butyryl-ACP <=> NADPH + 2 H+ + But-2-enoyl-[acyl-carrier protein] | EC 1.3.1.10; KEGG R04430; BiGG EAR40y; also called Butyryl-[acyl-carrier protein]:malonyl-CoA; C-acyltransferase(decarboxylating, oxoacyl- and enoyl-reducing and; butyryl-[acp]:NADP+ trans-2-oxidoreductase; enoyl-[acyl-carrier-protein] reductase (NADPH) (n-C4:0); not balanced as written (CI:2)
rxn05354 | Hexadecanoyl-[acyl-carrier protein:malonyl-CoA C-acyltransferase(decarboxylating, oxoacyl- and enoyl-reducing and thioester-hydrolysing) | NADP + hexadecanoyl-acp <=> NADPH + H+ + (2E)-Hexadecenoyl-[acp] | EC 1.3.1.10, 2.3.1.85; KEGG R04970; BiGG ETR1_7, FAS1_7_2; Rhea 41912, 41913, 41914, 41915; also called C-acyltransferase(decarboxylating, oxoacyl- and enoyl-reducing and; Enoyl-[acyl-carrier protein] reductase [NADPH, B-specific]; Enoyl-[acyl-carrier-protein] reductase [NADH]; Hexadecanoyl-[acyl-carrier protein:malonyl-CoA
rxn05355 | Dodecanoyl-[acyl-carrier protein]: malonyl-CoA C-acyltransferase(decarboxylating, oxoacyl- and enoyl-reducing and thioester-hydrolysing) | NADP + Dodecanoyl-ACP <=> NADPH + 2 H+ + (2E)-Dodecenoyl-[acp] | EC 1.3.1.10, 1.3.1.39, 2.3.1.85, 2.3.1.86; KEGG R04725; MetaCyc RXN-9534; BiGG EAR120y, ETR1_5, FAS1_5_2; Rhea 41880, 41881, 41882, 41883; also called C-acyltransferase(decarboxylating, oxoacyl- and enoyl-reducing and; Dodecanoyl-[acyl-carrier protein]: malonyl-CoA; Enoyl-[acyl-carrier protein] reductase [NADPH, B-specific]; Enoyl-[acyl-carrier-protein] reductase [NADH]; not balanced as written (CI:1)
rxn05356 | Decanoyl-[acyl-carrier protein]:malonyl-CoA C-acyltransferase(decarboxylating, oxoacyl- and enoyl-reducing and thioester-hydrolysing) | NADP + Decanoyl-ACP <=> NADPH + 2 H+ + (2E)-Decenoyl-[acp] | EC 1.3.1.10, 2.3.1.85; KEGG R04962; BiGG EAR100y, ETR1_4, FAS1_4_2; Rhea 41864, 41865, 41866, 41867; also called C-acyltransferase(decarboxylating, oxoacyl- and enoyl-reducing and; Decanoyl-[acyl-carrier protein]:malonyl-CoA; Enoyl-[acyl-carrier protein] reductase [NADPH, B-specific]; Enoyl-[acyl-carrier-protein] reductase [NADH]; not balanced as written (CI:1)
rxn05357 | Hexanoyl-[acyl-carrier protein]:oxoacyl- and enoyl-reducing and thioester-hydrolysing) | NADP + Hexanoyl-ACP <=> NADPH + H+ + (2E)-Hexenoyl-[acp] | EC 1.3.1.10, 1.3.1.39, 2.3.1.85; KEGG R04956; MetaCyc RXN-9521; BiGG EAR60y, ETR1_2, FAS1_2_2; Rhea 41832, 41833, 41834, 41835; also called Enoyl-[acyl-carrier protein] reductase [NADPH, B-specific]; Enoyl-[acyl-carrier-protein] reductase [NADH]; Hexanoyl-[acyl-carrier protein]:oxoacyl- and enoyl-reducing and; enoyl-[acyl-carrier-protein] reductase (NADPH) (n-C6:0); not balanced as written (CI:1)
rxn05995 | Acyl-[acyl-carrier protein]:NADP+ oxidoreductase | NADP + Acyl-[acyl-carrier protein] <=> NADPH + H+ + trans-2,3-Dehydroacyl-[acyl-carrier protein] | EC 1.3.1.10, 1.3.1.104, 1.3.1.39; KEGG R01404; MetaCyc 1.3.1.10-RXN, 1.3.1.39-RXN; also called Acyl-[acyl-carrier protein]:NADP+ oxidoreductase (A-specific); NADPH 2-enoyl Co A reductase; acyl-ACP dehydrogenase; acyl-[acyl-carrier protein]:NADP+ oxidoreductase (B-specific)
rxn08387 | enoyl-[acyl-carrier-protein] reductase (NADPH) (n-C12:1) | NADPH + H+ + trans-3-cis-5-dodecenoyl-[acyl-carrier protein] <=> NADP + cis-dodec-5-enoyl-[acyl-carrier protein] | EC 1.3.1.10; BiGG EAR121y
rxn08391 | enoyl-[acyl-carrier-protein] reductase (NADPH) (n-C14:1) | NADPH + H+ + trans-3-cis-7-myristoleoyl-[acyl-carrier protein] <=> NADP + Tetradecenoyl-ACP | EC 1.3.1.10; BiGG EAR141y
rxn08393 | trans hexadecenoyl-[acp] reductase (NADPH, B-specific) | NADPH + H+ + (2E)-Hexadecenoyl-[acp] <=> NADP + Palmitoyl-ACP | EC 1.3.1.10, 1.3.1.39; MetaCyc RXN-9542; BiGG EAR160y; also called enoyl-[acyl-carrier-protein] reductase (NADPH) (n-C16:0)
rxn08395 | enoyl-[acyl-carrier-protein] reductase (NADPH) (n-C16:1) | NADPH + H+ + trans-3-cis-9-palmitoleoyl-[acyl-carrier protein] <=> NADP + Hexadecenoyl-ACP | EC 1.3.1.10; BiGG EAR161y
rxn08397 | enoyl-[acyl-carrier-protein] reductase (NADPH) (n-C18:0) | NADPH + H+ + trans-octadec-2-enoyl-[acyl-carrier protein] <=> NADP + Octadecanoyl-ACP | EC 1.3.1.10; BiGG EAR180y; not balanced as written (CI:-1)
rxn08399 | enoyl-[acyl-carrier-protein] reductase (NADPH) (n-C18:1) | NADPH + H+ + trans-3-cis-11-vacceoyl-[acyl-carrier protein] <=> NADP + Octadecenoyl-ACP | EC 1.3.1.10; BiGG EAR181y
rxn19653 | 2,3,4-saturated fatty acyl-[ACP] dehydrogenase | NADP + Saturated-Fatty-Acyl-ACPs <=> NADPH + H+ + trans-2,3-Dehydroacyl-[acyl-carrier protein] | EC 1.3.1.10, 1.3.1.104; MetaCyc ENOYL-ACP-REDUCT-NADPH-RXN; not balanced as written (MI:C:-15/H:-27/N:-3/O:-8/P:-1/R:-1)
rxn21011 | RXN-10657.c | NADPH + H+ + Trans-D3-cis-D7-tetradecenoyl-ACPs <=> NADP + Cis-Delta7-tetradecenoyl-ACPs | EC 1.3.1.10; MetaCyc RXN-10657; not balanced as written (CPDFORMERROR)
rxn21015 | RXN-10661.c | NADPH + 3 H+ + Trans-D3-cis-D9-hexadecenoyl-ACPs <=> NADP + Palmitoleoyl-ACPs | EC 1.3.1.10; MetaCyc RXN-10661; not balanced as written (CI:-2)
rxn21859 | RXN-11478.c | NADPH + H+ + Enoylglutaryl-ACP-methyl-esters <=> NADP + Glutaryl-ACP-methyl-esters | EC 1.3.1.10; MetaCyc RXN-11478
rxn21863 | RXN-11482.c | NADPH + H+ + Enoylpimeloyl-ACP-methyl-esters <=> NADP + Pimelyl-[acyl-carrier protein] methyl ester | EC 1.3.1.10; MetaCyc RXN-11482; not balanced as written (MI:C:-14/H:-25/N:-3/O:-8/P:-1/R:-1)
rxn25646 | trans tetradec-2-enoyl-[acyl-carrier-protein] reductase (NADPH, B-specific) | NADP + Myristoyl-ACPs <=> NADPH + 2 H+ + (2E)-Tetradecenoyl-[acp] | EC 1.3.1.10, 1.3.1.39; MetaCyc RXN-9538; BiGG EAR140y; also called enoyl-[acyl-carrier-protein] reductase (NADPH) (n-C14:0); trans tetradec-2-enoyl-[ACP] reductase; trans tetradec-2-enoyl-[acyl-carrier-protein] reductase; not balanced as written (CI:1)
rxn26008 | RXN0-2145.c | NADPH + Trans-D3-cis-D5-dodecenoyl-ACPs <=> NADP + H+ + Cis-Delta5-dodecenoyl-ACPs | EC 1.3.1.10; MetaCyc RXN0-2145; not balanced as written (CI:2)
rxn26537 | trans-delta2-cis,cis-delta19,31-C50:3-[acyl-carrier protein] reductase (NADPH, B-specific) | NADH + H+ + a trans-delta2-cis,cis-delta19,31-C50:3-[acp] <=> NAD + a cis,cis-delta19,31-C50:2-[acp] | EC 1.3.1.10; MetaCyc RXN1G-1057; also called trans-delta2-cis,cis-delta19,31-C50:3-[acyl-carrier protein] reductase
rxn26540 | trans-delta2-cis,cis-delta13,31-C50:3-[acyl-carrier protein] reductase (NADPH, B-specific) | NADH + H+ + a trans-delta2-cis,cis-delta13,31-C50:3-[acp] <=> NAD + a cis,cis-delta13,31-C50:2-[acp] | EC 1.3.1.10, 1.3.1.al; MetaCyc RXN1G-1117; also called trans-delta2-cis,cis-delta13,31-C50:3-[acyl-carrier protein] reductase
rxn26541 | trans-delta2-cis-delta19-C38:2-[acyl-carrier protein] reductase | NADH + H+ + a trans-delta2-cis-delta19-C38:2-[acp] <=> NAD + a cis-delta19-C38:1-[acp] | EC 1.3.1.10; MetaCyc RXN1G-1130
rxn26557 | trans-delta2-cis,cis-delta15,33-C52:3-[acyl-carrier protein] reductase (NADPH, B-specific) | NADH + H+ + a trans-delta2-cis,cis-delta15,33-C52:3-[acp] <=> NAD + a cis,cis-delta15,33-C52:2-[acp] | EC 1.3.1.10; MetaCyc RXN1G-1325
rxn26577 | trans-delta2-cis-delta5-C24:2-[acyl-carrier protein] reductase (NADH, B-specific) | NADH + H+ + a trans-delta2-cis-delta5-C24:2-[acp] <=> NAD + a cis-delta5-C24:1-[acp] | EC 1.3.1.10; MetaCyc RXN1G-171
rxn26584 | trans-delta2-cis,cis-5,17-C36:3-[acyl-carrier protein] reductase (NADPH, B-specific) | NADH + H+ + a trans-delta2-cis,cis-5,17-C36:3-[acp] <=> NAD + a cis,cis-delta5,17-C36:2-[acp] | EC 1.3.1.10; MetaCyc RXN1G-193; also called trans-delta2-cis,cis-5,17-C36:3-[acyl-carrier protein] reductase
rxn26585 | trans-delta2-cis,cis-delta11,23-C42:3-[acyl-carrier protein] reductase (NADPH, B-specific) | NADH + H+ + a trans-delta2-cis,cis-delta11,23-C42:3-[acp] <=> NAD + a cis,cis-delta11,23-C42:2-[acp] | EC 1.3.1.10; MetaCyc RXN1G-196; also called trans-delta2-cis,cis-delta11,23-C42:3-[acyl-carrier protein] reductase
rxn26589 | trans-delta2-cis-delta11-C30:2[acyl-carrier protein] reductase (NADH, B-specific) | NADH + H+ + a trans-delta2-cis-delta11-C30:2-[acp] <=> NAD + a cis-delta11-C30:1-[acp] | EC 1.3.1.10; MetaCyc RXN1G-210; also called trans-delta2-cis-delta11-C30:2[acyl-carrier protein] reductase
rxn26595 | trans-delta2-cis,cis-delta5,23-C42:3-[acyl-carrier protein] reductase (NADPH, B-specific) | NADH + H+ + a trans-delta2-cis,cis-delta5,23-C42:3-[acp] <=> NAD + a cis,cis-delta5,23-C42:2-[acp] | EC 1.3.1.10; MetaCyc RXN1G-248; also called trans-delta2-cis,cis-delta5,23-C42:3-[acyl-carrier protein] reductase
rxn26604 | trans-delta2-cis,cis-delta17,35-C54:3-[acyl-carrier protein] reductase (NADPH, B-specific) | NADH + H+ + a trans-delta2-cis,cis-delta17,35-C54:3-[acp] <=> NAD + a cis,cis-delta17,35-C54:2-[acp] | EC 1.3.1.10; MetaCyc RXN1G-276; also called trans-delta2-cis,cis-delta17,35-C54:3-[acyl-carrier protein] reductase
rxn26606 | trans-delta2-cis-delta9-C28:2-[acyl-carrier protein] reductase (NADH, B-specific) | NADH + H+ + a trans-delta2-cis-delta9-C28:2-[acp] <=> NAD + a cis-delta9-C28:1-[acp] | EC 1.3.1.10; MetaCyc RXN1G-285; also called trans-delta2-cis-delta9-C28:2-[acyl-carrier protein] reductase
rxn26617 | trans-delta2-cis-delta13-C32:2-[acyl-carrier protein] reductase (NADPH, B-specific) | NADH + H+ + a trans-delta2-cis-delta13-C32:2-[acp] <=> NAD + a cis-delta13-C32:1-[acp] | EC 1.3.1.10; MetaCyc RXN1G-299; also called trans-delta2-cis-delta13-C32:2-[acyl-carrier protein] reductase
rxn26628 | trans-delta2-cis,cis-delta13,25-C44:3-[acyl-carrier protein] reductase (NADPH, B-specific) | NADH + H+ + a trans-delta2-cis,cis-delta13,25-C44:3-[acp] <=> NAD + a cis,cis-delta13,25-C44:2-[acp] | EC 1.3.1.10; MetaCyc RXN1G-337; also called trans-delta2-cis,cis-delta13,25-C44:3-[acyl-carrier protein] reductase
rxn26629 | trans-delta2-cis-cis-delta7-19-C38:3-[acyl-carrier protein] reductase (NADPH, B-specific) | NADH + H+ + a trans-delta2-cis-cis-delta7-19-C38:3-[acp] <=> NAD + a cis,cis-delta7,19-C38:2-[acp] | EC 1.3.1.10; MetaCyc RXN1G-339; also called trans-delta2-cis-cis-delta7-19-C38:3-[acyl-carrier protein] reductase
rxn26640 | trans-delta2-cis-delta7-C26:2-[acyl-carrier protein] reductase (NADH, B-specific) | NADH + H+ + a trans-delta2-cis-delta7-C26:2-[acp] <=> NAD + a cis-delta7-C26:1-[acp] | EC 1.3.1.10; MetaCyc RXN1G-37; also called trans-delta2-cis-delta7-C26:2-[acyl-carrier protein] reductase
rxn26645 | trans-delta2-cis-delta15-C34:2-[acyl-carrier protein] reductase (NADPH, B-specific) | NADH + H+ + a trans-delta2-cis-delta15-C34:2-[acp] <=> NAD + a cis-delta15-C34:1-[acp] | EC 1.3.1.10; MetaCyc RXN1G-396
rxn26662 | trans-delta2-cis,cis-delta7,25-C44:3-[acyl-carrier protein] reductase (NADPH, B-specific) | NADH + H+ + a trans-delta2-cis,cis-delta7,25-C44:3-[acp] <=> NAD + a cis,cis-delta7,25-C44:2-[acp] | EC 1.3.1.10; MetaCyc RXN1G-468; also called trans-delta2-cis,cis-delta7,25-C44:3-[acyl-carrier protein] reductase
rxn26664 | trans-delta2-cis,cis-delta19,37-C56:3-[acyl-carrier protein] reductase (NADPH, B-specific) | NADH + H+ + a trans-delta2-cis,cis-delta19,37-C56:3-[acp] <=> NAD + a cis,cis-delta19-37-C56:2-[acp] | EC 1.3.1.10; MetaCyc RXN1G-471; also called trans-delta2-cis,cis-delta19,37-C56:3-[acyl-carrier protein] reductase
rxn26672 | trans-delta2-cis,cis-9,21-C40:3-[acyl-carrier protein] reductase (NADPH, B-specific) | NADH + H+ + a trans-delta2-cis,cis-9,21-C40:3-[acp] <=> NAD + a cis,cis-delta9,21-C40:2-[acp] | EC 1.3.1.10; MetaCyc RXN1G-509; also called trans-delta2-cis,cis-9,21-C40:3-[acyl-carrier protein] reductase
rxn26684 | trans-delta2-cis,cis-delta15,27-C46:3-[acyl-carrier protein] reductase (NADPH, B-specific) | NADH + H+ + a trans-delta2-cis,cis-delta15,27-C46:3-[acp] <=> NAD + a cis,cis-delta15,27-C46:2-[acp] | EC 1.3.1.10; MetaCyc RXN1G-607; also called trans-delta2-cis,cis-delta15,27-C46:3-[acyl-carrier protein] reductase
rxn26692 | trans-delta2-cis,cis-delta21,39-C58:3-[acyl-carrier protein] reductase (NADPH, B-specific) | NADH + H+ + a trans-delta2-cis,cis-delta21,39-C58:3-[acp] <=> NAD + a cis,cis-delta21,39-C58:2-[acp] | EC 1.3.1.10; MetaCyc RXN1G-679; also called trans-delta2-cis,cis-delta21,39-C58:3-[acyl-carrier protein] reductase
rxn26693 | trans-delta2-cis,cis-delta9,27-C46:3-[acyl-carrier protein] reductase (NADPH, B-specific) | NADH + H+ + a trans-delta2-cis,cis-delta9,27-C46:3-[acp] <=> NAD + a cis,cis-delta9,27-C46:2-[acp] | EC 1.3.1.10; MetaCyc RXN1G-686; also called trans-delta2-cis,cis-delta9,27-C46:3-[acyl-carrier protein] reductase
rxn26705 | trans-delta2-cis,cis-delta17,29-C48:3-[acyl-carrier protein] reductase (NADPH, B-specific) | NADH + H+ + a trans-delta2-cis,cis-delta17,29-C48:3-[acp] <=> NAD + a cis,cis-delta17,29-C48:2-[acp] | EC 1.3.1.10; MetaCyc RXN1G-820; also called trans-delta2-cis,cis-delta17,29-C48:3-[acyl-carrier protein] reductase
rxn26721 | trans-delta2-cis,cis-delta11,29-C48:3-[acyl-carrier protein] reductase (NADPH, B-specific) | NADH + H+ + a trans-delta2-cis,cis-delta11,29-C48:3-[acp] <=> NAD + a cis,cis-delta11,29-C48:2-[acp] | EC 1.3.1.10; MetaCyc RXN1G-915; also called trans-delta2-cis,cis-delta11,29-C48:3-[acyl-carrier protein] reductase
rxn26724 | trans-delta2-cis-delta17-C36:2-[acyl-carrier protein] reductase | NADH + H+ + a trans-delta2-cis-delta17-C36:2-[acp] <=> NAD + a cis-delta17-C36:1-[acp] | EC 1.3.1.10; MetaCyc RXN1G-962
rxn30112 | Enoyl-[acyl-carrier protein] reductase [NADPH, B-specific], mitochondrial | NADP + Hexanoyl-ACP <=> NADPH + H+ + (2E)-Hexenoyl-[acp] | EC 1.3.1.10, 1.3.1.39, 2.3.1.85; KEGG R04956; MetaCyc RXN-9521; BiGG EAR60y, ETR1_2, FAS1_2_2; Rhea 41832, 41833, 41834, 41835; also called Enoyl-[acyl-carrier protein] reductase [NADPH, B-specific]; Enoyl-[acyl-carrier-protein] reductase [NADH]; Hexanoyl-[acyl-carrier protein]:oxoacyl- and enoyl-reducing and; Hexanoyl-[acyl-carrier protein]:oxoacyl- and enoyl-reducing and thioester-hydrolysing); not balanced as written (CI:1); obsolete duplicate of rxn05357, rxn34717
rxn30113 | Enoyl-[acyl-carrier protein] reductase [NADPH, B-specific], mitochondrial | NADP + Octanoyl-ACP <=> NADPH + H+ + (2E)-Octenoyl-[acp] | EC 1.3.1.10, 1.3.1.39, 2.3.1.85; KEGG R04959; MetaCyc RXN-9526; BiGG EAR80y, ETR1_3, FAS1_3_2; Rhea 41848, 41849, 41850, 41851; also called C-acyltransferase(decarboxylating, oxoacyl- and enoyl-reducing and; Enoyl-[acyl-carrier protein] reductase [NADPH, B-specific]; Enoyl-[acyl-carrier-protein] reductase [NADH]; Octanoyl-[acyl-carrier protein]:malonyl-CoA; obsolete duplicate of rxn05352, rxn34718
rxn30114 | Enoyl-[acyl-carrier protein] reductase [NADPH, B-specific], mitochondrial | NADP + Decanoyl-ACP <=> NADPH + 2 H+ + (2E)-Decenoyl-[acp] | EC 1.3.1.10, 2.3.1.85; KEGG R04962; BiGG EAR100y, ETR1_4, FAS1_4_2; Rhea 41864, 41865, 41866, 41867; also called C-acyltransferase(decarboxylating, oxoacyl- and enoyl-reducing and; Decanoyl-[acyl-carrier protein]:malonyl-CoA; Decanoyl-[acyl-carrier protein]:malonyl-CoA C-acyltransferase(decarboxylating, oxoacyl- and enoyl-reducing and thioester-hydrolysing); Enoyl-[acyl-carrier protein] reductase [NADPH, B-specific]; not balanced as written (CI:1); obsolete duplicate of rxn05356, rxn34709
rxn30115 | Enoyl-[acyl-carrier protein] reductase [NADPH, B-specific], mitochondrial | NADP + Dodecanoyl-ACP <=> NADPH + 2 H+ + (2E)-Dodecenoyl-[acp] | EC 1.3.1.10, 1.3.1.39, 2.3.1.85, 2.3.1.86; KEGG R04725; MetaCyc RXN-9534; BiGG EAR120y, ETR1_5, FAS1_5_2; Rhea 41880, 41881, 41882, 41883; also called C-acyltransferase(decarboxylating, oxoacyl- and enoyl-reducing and; Dodecanoyl-[acyl-carrier protein]: malonyl-CoA; Dodecanoyl-[acyl-carrier protein]: malonyl-CoA C-acyltransferase(decarboxylating, oxoacyl- and enoyl-reducing and thioester-hydrolysing); Enoyl-[acyl-carrier protein] reductase [NADPH, B-specific]; not balanced as written (CI:1); obsolete duplicate of rxn05355, rxn34710
rxn30116 | Enoyl-[acyl-carrier protein] reductase [NADPH, B-specific], mitochondrial | NADP + Myristoyl-ACP <=> NADPH + 2 H+ + (2E)-Tetradecenoyl-[acp] | EC 1.3.1.10, 2.3.1.85; KEGG R04967; BiGG ETR1_6, FAS1_6_2; Rhea 41896, 41897, 41898, 41899; also called C-acyltransferase(decarboxylating, oxoacyl- and enoyl-reducing and; Enoyl-[acyl-carrier protein] reductase [NADPH, B-specific]; Enoyl-[acyl-carrier-protein] reductase [NADH]; Tetradecanoyl-[acyl-carrier protein]:malonyl-CoA; not balanced as written (CI:1); obsolete duplicate of rxn05351
rxn30117 | Enoyl-[acyl-carrier protein] reductase [NADPH, B-specific], mitochondrial | NADP + hexadecanoyl-acp <=> NADPH + H+ + (2E)-Hexadecenoyl-[acp] | EC 1.3.1.10, 2.3.1.85; KEGG R04970; BiGG ETR1_7, FAS1_7_2; Rhea 41912, 41913, 41914, 41915; also called C-acyltransferase(decarboxylating, oxoacyl- and enoyl-reducing and; Enoyl-[acyl-carrier protein] reductase [NADPH, B-specific]; Enoyl-[acyl-carrier-protein] reductase [NADH]; Hexadecanoyl-[acyl-carrier protein:malonyl-CoA; obsolete duplicate of rxn05354, rxn31887
rxn31887 | Hexadecanoyl-[acyl-carrier protein:malonyl-CoA | NADPH + H+ + (2E)-Hexadecenoyl-[acp] <=> NADP + hexadecanoyl-acp | EC 1.3.1.10, 2.3.1.85; KEGG R04970; BiGG ETR1_7, FAS1_7_2; Rhea 41912, 41913, 41914, 41915; also called C-acyltransferase(decarboxylating, oxoacyl- and enoyl-reducing and; Enoyl-[acyl-carrier protein] reductase [NADPH, B-specific]; Enoyl-[acyl-carrier-protein] reductase [NADH]; Hexadecanoyl-[acyl-carrier protein:malonyl-CoA C-acyltransferase(decarboxylating, oxoacyl- and enoyl-reducing and thioester-hydrolysing); obsolete duplicate of rxn05354, rxn30117
rxn34709 | enoyl-[acyl-carrier-protein] reductase (NADPH) (n-C10:0) | NADPH + 2 H+ + (2E)-Decenoyl-[acp] <=> NADP + Decanoyl-ACP | EC 1.3.1.10, 2.3.1.85; KEGG R04962; BiGG EAR100y, ETR1_4, FAS1_4_2; Rhea 41864, 41865, 41866, 41867; also called C-acyltransferase(decarboxylating, oxoacyl- and enoyl-reducing and; Decanoyl-[acyl-carrier protein]:malonyl-CoA; Decanoyl-[acyl-carrier protein]:malonyl-CoA C-acyltransferase(decarboxylating, oxoacyl- and enoyl-reducing and thioester-hydrolysing); Enoyl-[acyl-carrier protein] reductase [NADPH, B-specific]; not balanced as written (CI:-1); obsolete duplicate of rxn05356, rxn30114